Raf activation signaling (through RasGRP) ( CD4 T cell receptor signaling )
Source: INOH, through Pathway Commons. Organism: Homo sapiens.
Genes (7): ARAF, BRAF, HRAS, KRAS, NRAS, RAF1, RASGRP1
Small molecules (2): GTP; diglyceride
These relations were computed from reaction records, so a cited paper may support only one of the underlying steps. Where INOH names a whole class, such as kinases, every member is listed, tested or not.

Network:
GTP affects ARAF [PMID 7758431, 11399424, 12461567, 15220003, 15221855, 15541651 and 5 more]; BRAF [PMID 1386920, 7758431, 8073291, 8601312, 9560161, 10976102 and 27 more]; RAF1 [PMID 1386920, 1639773, 1708096, 1990291, 1996324, 7758431 and 48 more].
diglyceride affects HRAS, NRAS [PMID 12461567, 15220003, 15221855, 15541651]; KRAS [PMID 9436858, 11585916, 12461567, 15220003, 15221855, 15541651 and 8 more]; RASGRP1 [PMID 15221855, 15343367].
HRAS changes the state of ARAF [PMID 7758431, 11399424, 12461567, 15220003, 15221855, 15541651 and 5 more]; BRAF [PMID 1386920, 7758431, 8073291, 8601312, 9560161, 11278445 and 39 more]; RAF1 [PMID 1386920, 1639773, 1708096, 1990291, 1996324, 7758431 and 49 more].
Each of KRAS, NRAS changes the state of ARAF [PMID 7758431, 11399424, 12461567, 15220003, 15221855, 15541651 and 5 more]; BRAF [PMID 1386920, 7758431, 8073291, 8601312, 9560161, 11278445 and 39 more]; RAF1 [PMID 1386920, 1639773, 1708096, 1990291, 1996324, 7758431 and 45 more].
RASGRP1 changes the state of HRAS [PMID 1371879, 1377053, 1379346, 1569084, 1604323, 1721591 and 141 more]; KRAS [PMID 1371879, 1377053, 1569084, 1604323, 1721591, 1898771 and 117 more]; NRAS [PMID 1371879, 1377053, 1379346, 1569084, 1604323, 1721591 and 122 more].